Organism: Homo sapiens

Receptors in cell-cell communication lists:
NOTCH1 (Neurogenic locus notch homolog protein 1): listed by CellCall (via LIANA), NicheNet v2
NOTCH2 (Neurogenic locus notch homolog protein 2): listed by CellCall (via LIANA), NicheNet v2

Ligand: LFNG
Protein name: Beta-1,3-N-acetylglucosaminyltransferase lunatic fringe